Pathway figure: Model for miR-214 regulation upon CC cell progression
Paper: SRF Potentiates Colon Cancer Metastasis and Progression in a microRNA-214/PTK6-Dependent Manner. Tao Li, et al. Cancer Manag Res. 2020;12:6477-6491. PMC7395694, Figure 9
Automatic matches of the figure's words to Homo sapiens gene names (unchecked): JAK2, STAT3, PTK6, SRF

Caption: The model for miR-214 regulation upon CC cell progression. SRF could bind to the miR-214 promoter region, located on chromosome 1 q24.3, and repress its expression. The restoration of miR-214 lowers the expression PTK6, thereby inhibiting the activity of the JAK2/STAT3 pathway, which in turn inhibits CC cell proliferation, migration, invasion, tumorigenesis, and metastasis.
